# 6-phosphofructo-2-kinase 1 (PFK26, YIL107C, UniProt P40433); also called 6PF-2-K 1, Phosphofructokinase 2 I

Organism: Saccharomyces cerevisiae S288C
EC: 2.7.1.105
General function: Involved in catalytic activity
Specific function: Synthesis of fructose 2,6-bisphosphate

## Reactions
β-D-fructofuranose 6-phosphate + Adenosine triphosphate => ADP + hydron + D-Fructose 2,6-bisphosphate
Adenosine triphosphate + Fructose 6-phosphate => D-Fructose 2,6-bisphosphate + hydron + ADP

## Pathways
Fructose Metabolism (PW002390); Fructose and mannose metabolism (ec00051)

## Metabolites
D-Fructose 2,6-bisphosphate; Fructose 6-phosphate; Adenosine triphosphate; hydron; ADP; β-D-fructofuranose 6-phosphate

## Gene Ontology
Function: phosphofructokinase activity; catalytic activity; 6-phosphofructo-2-kinase activity; transferase activity; transferase activity, transferring phosphorus-containing groups; binding; nucleoside binding; purine nucleoside binding; adenyl nucleotide binding; adenyl ribonucleotide binding; ATP binding; phosphotransferase activity, alcohol group as acceptor
Process: fructose metabolic process; metabolic process; fructose 2,6-bisphosphate metabolic process; small molecule metabolic process; alcohol metabolic process; monosaccharide metabolic process; hexose metabolic process

## References
PMID 1657152, PMID 9169870, PMID 17322287, PMID 1851090, PMID 14562106, PMID 15665377, PMID 17330950, PMID 17287358, PMID 17563356, PMID 18407956